Enzyme class EC 1.12.5.-: Oxidoreductases > Acting on hydrogen as donors > With a quinone or similar compound as acceptor

Members:

- EC 1.12.5.1: hydrogen:quinone oxidoreductase. H2 + a menaquinone = a menaquinol
